Reaction: NAD+ + Corticosterone <-> NADH + H+ + 11-Dehydrocorticosterone (SABIO-RK)
MetaNetX Reaction: MNXR173040

Homo sapiens: With NAD(+) or NADP(+) as acceptor (EC 1.1.1), HSD11B2 (P80365). Source: Impaired protein stability of 11beta-hydroxysteroid dehydrogenase type 2: a novel mechanism of apparent mineralocorticoid excess (PMID 17314322).
  - Corticosterone + NAD+ => NADH + H+ + 11-Dehydrocorticosterone; recombinant; 37 °C; concentration(Corticosterone) 2e-08 to 5e-07 M, Vmax 1.781e-08 ± 1.25e-09 mol s^-1 g^-1, Km(Corticosterone) 7.7e-08 ± 1.9e-08 M
  - Corticosterone + NAD+ => NADH + H+ + 11-Dehydrocorticosterone
  - NAD+ + Corticosterone => NADH + H+ + 11-Dehydrocorticosterone
Homo sapiens: With NAD(+) or NADP(+) as acceptor (EC 1.1.1), HSD11B2 (P80365). Source: Human placental 11 beta-hydroxysteroid dehydrogenase: evidence for and partial purification of a distinct NAD-dependent isoform (PMID 8504762).
  - Corticosterone + NAD+ => NADH + 11-Dehydrocorticosterone + H+; tissue placenta; rate law Michaelis-Menten; pH 7.5, 37 °C; Km(Corticosterone) 1.4e-08 ± 1e-09 M, concentration(NAD+) 0.0004 M, Vmax 4.167e-07 M s^-1 g^-1
  - NAD+ + Corticosterone => 11-Dehydrocorticosterone + NADH + H+; tissue placenta; inhibited by 3-((3-Cholamidopropyl)dimethylammonium)-1-propanesulfonate; rate law Competitive inhibition; pH 7.5, 37 °C; concentration(NAD+) 0.0004 M, Ki(3-((3-Cholamidopropyl)dimethylammonium)-1-propanesulfonate) 0.00037 M, concentration(3-((3-Cholamidopropyl)dimethylammonium)-1-propanesulfonate) 6e-05 to 0.002 M
  - NAD+ + Corticosterone => H+ + 11-Dehydrocorticosterone + NADH; tissue placenta; pH 7.5, 37 °C; Km(NAD+) 1.3e-05 M, concentration(NAD+) 0 to 0.001 M, Vmax 3e-09 mol s^-1 g^-1